MNXR119853: reaction in the MetaNetX namespace

Reaction: notoamide S + diphosphate = 6-hydroxydeoxybrevianamide E + dimethylallyl diphosphate
Mass and charge balanced.
Compounds:
- notoamide S (MNXM1100576; chebi:145683), C26H33N3O3, charge 0, SMILES C=CC(C)(C)C1=C(C[C@@H]2NC(=O)[C@@H]3CCCN3C2=O)C2=C(N1)C(CC=C(C)C)=C(O)C=C2
- diphosphate (MNXM11; chebi:33019), HO7P2, charge -3, SMILES [H]OP(=O)([O-])OP(=O)([O-])[O-]
- 6-hydroxydeoxybrevianamide E (MNXM1100834; chebi:145682), C21H25N3O3, charge 0, SMILES C=CC(C)(C)C1=C(C[C@@H]2NC(=O)[C@@H]3CCCN3C2=O)C2=C(C=C(O)C=C2)N1
- dimethylallyl diphosphate (MNXM132; chebi:57623), C5H9O7P2, charge -3, SMILES CC(C)=CCOP(=O)([O-])OP(=O)([O-])[O-]
EC numbers: 2.5.1

The same reaction in each source database:
- MetaCyc RXN-16105: 6-hydroxy-deoxybrevianamide E + prenyl diphosphate => notoamide S + diphosphate
- Rhea 62344: 6-hydroxydeoxybrevianamide E + dimethylallyl diphosphate = notoamide S + diphosphate
- ModelSEED rxn45390: DMAPP + 6-hydroxy-deoxybrevianamide E = PPi + H+ + notoamide S
